Methylene Chloride
Rattus norvegicus, Comparative Toxicogenomics Database, MeSH D008752

Methylene Chloride results in increased expression of mRNA:
- Cblb, Cd38, Cd4, Cd8a, Ciita, Cxcr2, Fcgr1a, RT1-DMb, Il2rg, Il9, RT1-Ba, RT1-Db1, Sell (PMID 20955722)

Methylene Chloride results in decreased expression of mRNA:
- Ccl5, Cd37, Gp1bb, Herc1, Il7r, Ncam1, Nectin3, Nfatc3, Pf4, Trip12, Wwp1 (PMID 20955722)

Interactions in context:
- 3-xylene promotes the reaction [CYP2E1 protein results in increased metabolism of Methylene Chloride] (PMID 8889796)
- Benzene promotes the reaction [CYP2E1 protein results in increased metabolism of Methylene Chloride] (PMID 8889796)
- CYP2E1 protein results in increased metabolism of Methylene Chloride (PMID 8889796)
- Toluene promotes the reaction [CYP2E1 protein results in increased metabolism of Methylene Chloride] (PMID 8889796)
- GSTT1 protein affects the metabolism of Methylene Chloride (PMID 14727918)
- GSTT1 protein results in increased metabolism of and results in increased activity of Methylene Chloride (PMID 10413528)
- GSTT1 protein results in increased metabolism of Methylene Chloride (PMID 11453994)

Effects on cell and tissue processes:
- [benzyl isothiocyanate results in increased glutathione transferase activity] which results in increased metabolism of Methylene Chloride, in Liver (PMID 9794803)
- [beta-Naphthoflavone results in increased glutathione transferase activity] which results in increased metabolism of Methylene Chloride, in Liver (PMID 9794803)
- [Butylated Hydroxyanisole results in increased glutathione transferase activity] which results in increased metabolism of Methylene Chloride, in Liver (PMID 9794803)
- [coumarin results in increased glutathione transferase activity] which results in increased metabolism of Methylene Chloride, in Liver (PMID 9794803)
- [diethyl maleate results in increased glutathione transferase activity] which results in increased metabolism of Methylene Chloride, in Liver (PMID 9794803)
- [Ethoxyquin results in increased glutathione transferase activity] which results in increased metabolism of Methylene Chloride, in Liver (PMID 9794803)
- [indole-3-carbinol results in increased glutathione transferase activity] which results in increased metabolism of Methylene Chloride, in Liver (PMID 9794803)
- [isothiocyanic acid results in increased glutathione transferase activity] which results in increased metabolism of Methylene Chloride, in Liver (PMID 9794803)
- [oltipraz results in increased glutathione transferase activity] which results in increased metabolism of Methylene Chloride, in Liver (PMID 9794803)
- [Phenobarbital results in increased glutathione transferase activity] which results in increased metabolism of Methylene Chloride, in Liver (PMID 9794803)
- [stilbene oxide results in increased glutathione transferase activity] which results in increased metabolism of Methylene Chloride, in Liver (PMID 9794803)
